Hypothesised monoamine and opioid mechanisms and potential convergences with signalling pathways implicated in the antidepressant actions of ketamine
Ketamine: A tale of two enantiomers. Luke A Jelen, et al. J Psychopharmacol. 2021 Feb;35(2):109-123. PMC7859674, Figure 4

Hypothesised monoamine and opioid mechanisms and potential convergences with signalling pathways implicated in the antidepressant actions of ketamine. (a) (R,S)-ketamine inhibits lateral habenula (LHb) bursting via actions on N-Methyl-D-Aspartate (NMDA)/low voltage sensitive t-type channels (T-VSCC)/mu-opioid receptors (MOR). This results in disinhibition of monoamine release via γ-aminobutyric acid (GABA)-ergic interneurons in the dorsal raphe nucleus (DRN) and ventral tegmental area (VTA) to projections including the medial prefrontal cortex (mPFC) and nucleus accumbens (NAcc). Action of (R,S)-ketamine on NMDA/MOR on GABAergic interneurons in the DRN and VTA may be a further mechanism of disinhibition of 5-HT and dopamine release. 5-HT release in mPFC may also occur via α-amino-3-hydroxy-5-methyl-4-isoxazolepropionic acid (AMPA) receptor stimulation in DRN for (R,S)-ketamine and (S)-ketamine but might not be as relevant for (R)-ketamine. (b) Stimulation of postsynaptic 5-HT1A receptors via 5-HT in mPFC results in activation of Akt/mammalian target of rapamycin complex 1 (mTORC1) and potentially ERK signalling. Stimulation of postsynaptic D1 receptor via dopamine may result in activation of mTORC1/ERK and inactivation of eukaryotic elongation factor 2 (eEF2) kinase. Postsynaptic MOR activation may also potentiate the ERK signalling pathway.
